Organism: Homo sapiens
Source: CORUM
Cell line: Huh7 cells
Purification: anti tag coimmunoprecipitation
Reference: PMID 32461121

Subunits (2):
- YES1 (YES proto-oncogene 1, Src family tyrosine kinase): Tyrosine-protein kinase Yes
- SMIM30 (small integral membrane protein 30): Small integral membrane protein 30

Complex: SMIM30-YES1 complex
The peptide SMIM30 is encoded by LINC00998-lncRNA. SMIM30 binds the non-receptor tyrosine kinases SRC or YES1, to drive their membrane anchoring and phosphorylation, activating the downstream MAPK signaling pathway (PMID: 32461121).
Functions: membrane; regulation of cell migration; regulation of cell population proliferation; regulation of MAPK cascade
Disease: SMIM30 is a functional small peptide encoded by LINC00998-lncRNA that is highly expressed in primary hepatocellular carcinoma (HCC) tissues compared to the corresponding non-tumor tissues. SMIM30 functions as tumor enhancer and is positively associated with more advanced clinical stages of HCC and poorer prognoses (PMID: 32461121).
